Automatic matches of the figure's words to Homo sapiens gene names (unchecked): LIF, SRC, RBPJ

Paper: PMC8423434
Pathway figure: Principles of signaling pathway modulation for enhancing human naive pluripotency induction
